Organism: Oryza sativa subsp. japonica (Rice)

Member: Iron-sulfur cluster assembly protein 1, gene ISU1 (Os01g0662600), UniProt Q8LR34
  Cofactors: [2Fe-2S] cluster
  Location: Mitochondrion matrix
  Function: Scaffold protein for the de novo synthesis of iron-sulfur (Fe-S) clusters within mitochondria, which is required for maturation of both mitochondrial and cytoplasmic [2Fe-2S] and [4Fe-4S] proteins (Probable). First, a [2Fe-2S] cluster is transiently assembled on the scaffold protein ISCU (ISU1, ISU2 or ISU3). In a second step, the cluster is released from ISCU, transferred to a glutaredoxin, followed by the formation of mitochondrial [2Fe-2S] proteins, the synthesis of [4Fe-4S] clusters and their target-specific insertion into the recipient apoproteins. Cluster assembly on ISCU depends on the function of the cysteine desulfurase complex NFS1-ISD11, which serves as the sulfur donor for cluster synthesis, the iron-binding protein frataxin as the putative iron donor, and the electron transfer chain comprised of ferredoxin reductase and ferredoxin, which receive their electrons from NADH (By similarity).
  Evidence for the pathway: by similarity

Pathway: iron-sulfur cluster biosynthesis (cofactor biosynthesis) in Oryza sativa subsp. japonica (Rice).
